L-methionine biosynthesis via salvage pathway in Rhodopirellula baltica (strain DSM 10527 / NCIMB 13988 / SH1)

Class: Amino-acid biosynthesis

Sub-pathway: L-methionine from S-methyl-5-thio-alpha-D-ribose 1-phosphate
Step 1 of 6: Methylthioribose-1-phosphate isomerase, gene mtnA (RB10264), UniProt Q7UF90, EC 5.3.1.23
  5-(methylsulfanyl)-alpha-D-ribose 1-phosphate = 5-(methylsulfanyl)-D-ribulose 1-phosphate [RHEA:19989]
  Function: Catalyzes the interconversion of methylthioribose-1-phosphate (MTR-1-P) into methylthioribulose-1-phosphate (MTRu-1-P).
  Evidence for the pathway: by sequence model
